ModelSEED biochemistry: EC 3.4.11

56 reactions.

RXN0-5051.c (rxn18028): H2O + General-Protein-Substrates <=> Amino-Acids-20 + Peptides. EC 3.4.11.-; MetaCyc 3.4.11.13-RXN, 3.4.11.22-RXN, RXN0-5051, RXN0-5052, RXN0-5204; not balanced as written (MI:C:-2/H:-3/N:-1/O:-2/R:-2|CI:-1)
RXN0-5195.c (rxn18033): (nothing) <=> POLYPEPTIDE. EC 3.4.11.-, 3.4.11.2, 3.4.21.-; MetaCyc 3.4.11.2-RXN, RXN0-3182, RXN0-5195; not balanced as written (CPDFORMERROR)
RXN0-3182.p (rxn26039): (nothing) <=> POLYPEPTIDE. EC 3.4.11.-, 3.4.11.2, 3.4.21.-; MetaCyc 3.4.11.2-RXN, RXN0-3182, RXN0-5195; not balanced as written (CPDFORMERROR); obsolete duplicate of rxn18033, rxn37978
RXN0-3261.c (rxn26044): General-Protein-Substrates <=> L-Arginine + Peptides. EC 3.4.11.-; MetaCyc RXN0-3261; not balanced as written (MI:C:2/H:10/N:2/O:-1/R:-3)
RXN0-3261.p (rxn26045): General-Protein-Substrates <=> L-Arginine + Peptides. EC 3.4.11.-; MetaCyc RXN0-3261; not balanced as written (MI:C:2/H:10/N:2/O:-1/R:-3); obsolete duplicate of rxn26044
3.4.11.2-RXN.d (rxn37978): (nothing) <=> POLYPEPTIDE. EC 3.4.11.-, 3.4.11.2, 3.4.21.-; MetaCyc 3.4.11.2-RXN, RXN0-3182, RXN0-5195; not balanced as written (CPDFORMERROR); obsolete duplicate of rxn18033, rxn26039
unnamed reaction (rxn40599): H2O + Small-peptides <=> 2 DIPEPTIDES. EC 3.4.11.-; MetaCyc RXN-11200; not balanced as written (CPDFORMERROR)
L-cysteinylglycine dipeptidase (rxn00650): H2O + Cys-Gly <=> Glycine + L-Cysteine. EC 3.4.11.1, 3.4.11.2, 3.4.11.23, 3.4.13.-, 3.4.13.18; KEGG R00899; MetaCyc RXN-6622; BiGG AMPTASECG, TRIA; Rhea 28783, 28784, 28785, 28786; also called alanine aminopeptidase; alanyl aminopeptidase; alanyl aminopeptidase (cys-gly)
R04951 (rxn12003): H2O + R-S-Cysteinylglycine <=> Glycine + R-S-Alanine. EC 3.4.11.1, 3.4.11.2, 3.4.11.23, 3.4.11.5, 3.4.13.-; KEGG R04951; also called aminopeptidase
aminopeptidase I (rxn18026): H2O <=> Amino-Acids-20. EC 3.4.11.1; MetaCyc 3.4.11.1-RXN, 3.4.11.14-RXN, 3.4.11.16-RXN, 3.4.11.9-RXN, 3.4.16.5-RXN, 3.4.17.18-RXN; also called FTBL proteins; L-leucine aminopeptidase; aminopeptidase; aminopeptidase II; not balanced as written (MI:C:2/H:2/N:1/O:1/R:1)
RXN-6622 (rxn30878): H2O + Cys-Gly <=> Glycine + L-Cysteine. EC 3.4.11.1, 3.4.11.2, 3.4.11.23, 3.4.13.-, 3.4.13.18; KEGG R00899; MetaCyc RXN-6622; BiGG AMPTASECG, TRIA; Rhea 28783, 28784, 28785, 28786; also called L-cysteinylglycine dipeptidase; alanine aminopeptidase; alanyl aminopeptidase; alanyl aminopeptidase (cys-gly); obsolete duplicate of rxn00650, rxn32989, rxn32991
peptidase M1 family protein (rxn31267): R-S-Alanylglycine <=> Glycine + R-S-Alanine. EC 3.4.11.1, 3.4.11.23, 3.4.13.3; not balanced as written (CPDFORMERROR)
cytosol aminopeptidase (rxn31689): H2O + R-S-Cysteinylglycine <=> Glycine + R-S-Alanine. EC 3.4.11.1, 3.4.11.2, 3.4.11.23, 3.4.11.5, 3.4.13.-; KEGG R04951; also called aminopeptidase; obsolete duplicate of rxn12003
Membrane alanine aminopeptidase (rxn32989): H2O + Cys-Gly <=> Glycine + L-Cysteine. EC 3.4.11.1, 3.4.11.2, 3.4.11.23, 3.4.13.-, 3.4.13.18; KEGG R00899; MetaCyc RXN-6622; BiGG AMPTASECG, TRIA; Rhea 28783, 28784, 28785, 28786; also called L-cysteinylglycine dipeptidase; alanine aminopeptidase; alanyl aminopeptidase; alanyl aminopeptidase (cys-gly); obsolete duplicate of rxn00650, rxn30878, rxn32991
RXN-6622.d (rxn32991): H2O + Cys-Gly <=> Glycine + L-Cysteine. EC 3.4.11.1, 3.4.11.2, 3.4.11.23, 3.4.13.-, 3.4.13.18; KEGG R00899; MetaCyc RXN-6622; BiGG AMPTASECG, TRIA; Rhea 28783, 28784, 28785, 28786; also called L-cysteinylglycine dipeptidase; alanine aminopeptidase; alanyl aminopeptidase; alanyl aminopeptidase (cys-gly); obsolete duplicate of rxn00650, rxn30878, rxn32989
3.4.11.1-RXN.d (rxn37977): H2O <=> Amino-Acids-20. EC 3.4.11.1; MetaCyc 3.4.11.1-RXN, 3.4.11.14-RXN, 3.4.11.16-RXN, 3.4.11.9-RXN, 3.4.16.5-RXN, 3.4.17.18-RXN; also called FTBL proteins; L-leucine aminopeptidase; aminopeptidase; aminopeptidase I; not balanced as written (MI:C:2/H:2/N:1/O:1/R:1); obsolete duplicate of rxn18026
unnamed reaction (rxn44887): H2O + Protein-With-N-Terminal-X-Pro <=> Amino-Acids-20 + Protein-With-N-Terminal-Pro. EC 3.4.11.1, 3.4.11.9; MetaCyc 3.4.11.1-RXN, 3.4.11.9-RXN; also called Aminoacylproline aminopeptidase; Aminopeptidase P; Proline aminopeptidase
rxn06825 (rxn06825): Glycine + R-S-Alanine <=> H2O + H+ + R-S-Alanylglycine. EC 3.4.11.2
aminopeptidase (pro-gly) (rxn08133): H2O + L-Prolinylglycine => Glycine + 2 H+ + L-Proline. EC 3.4.11.2; BiGG AMPTASEPG; not balanced as written (CI:2)
Gly-Cys aminopeptidase (rxn12844): H2O + Gly-Cys <=> Glycine + L-Cysteine. EC 3.4.11.2
Gly-Leu aminopeptidase (rxn12845): H2O + Gly-Leu <=> Glycine + L-Leucine. EC 3.4.11.2
Gly-Phe aminopeptidase (rxn12846): H2O + Gly-Phe <=> Glycine + L-Phenylalanine. EC 3.4.11.2
Gly-Try aminopeptidase (rxn12847): H2O + Gly-Tyr <=> Glycine + L-Tyrosine. EC 3.4.11.2
RXN-6642.c (rxn24184): H2O + CPD-6262 <=> Glycine + S-Substituted-L-Cysteines. EC 3.4.11.2; MetaCyc RXN-6642
RXN-13677.c (rxn37746): H2O + 4-hydroxy-2-nonenal-[Cys-Gly] conjugate <=> Glycine + 4-hydroxy-2-nonenal-[L-Cys] conjugate. EC 3.4.11.2; dG'0 -2.4 +/- 0.6 kcal/mol (eQuilibrator); MetaCyc RXN-13677
RXN-6642.d (rxn38408): H2O + CPD-6262 <=> Glycine + S-Substituted-L-Cysteines. EC 3.4.11.2; MetaCyc RXN-6642; obsolete duplicate of rxn24184
unnamed reaction (rxn45617): H2O + Peptide-with-N-terminal-Cysteine <=> L-Cysteine + N-Terminal amino acid. EC 3.4.11.3; MetaCyc 3.4.11.3-RXN
aminotripeptidase (rxn18035): H2O + TRIPEPTIDES <=> Amino-Acids-20 + DIPEPTIDES. EC 3.4.11.4; MetaCyc 3.4.11.4-RXN; also called alanine-phenylalanine-proline arylamidase; aminoexotripeptidase; imidoendopeptidase; lymphopeptidase
R00135 (rxn05776): H2O => L-Proline. EC 3.4.11.5; KEGG R00135; not balanced as written (MI:C:5/H:7/N:1/O:1)
proline aminopeptidase (rxn18036): H2O + L-PROLYL-PEPTIDES <=> L-Proline + Peptides. EC 3.4.11.5; MetaCyc 3.4.11.5-RXN; also called Pro-X aminopeptidase; aminopeptidase V; proline iminopeptidase; prolyl aminopeptidase; not balanced as written (CPDFORMERROR)
unnamed reaction (rxn42878): H2O + Protein-With-N-Terminal-Pro <=> L-Proline + N-Terminal amino acid. EC 3.4.11.5; MetaCyc 3.4.11.5-RXN
unnamed reaction (rxn41682): H2O + Peptide-with-N-terminal-Arginine <=> L-Arginine + N-Terminal amino acid. EC 3.4.11.6; MetaCyc 3.4.11.6-RXN
membrane aminopeptidase II (rxn18037): H2O + L-Glutamyl-Peptides <=> L-Glutamate + 2 H+ + Peptides. EC 3.4.11.7; MetaCyc 3.4.11.7-RXN; also called Ca2+-activated glutamate aminopeptidase; L-aspartate aminopeptidase; aminopeptidase A; aminopeptidase II; not balanced as written (CI:1)
unnamed reaction (rxn41440): H2O + gamma-glutamyl cysteine peptide <=> L-Glutamate + S-trans-1-propenyl-L-cysteine. EC 3.4.11.7; dG'0 -3.5 +/- 0.7 kcal/mol (eQuilibrator); MetaCyc RXN-16190
Aeromonas proteolytica aminopeptidase (rxn18027): (nothing) <=> Amino-Acids-20. EC 3.4.11.10; MetaCyc 3.4.11.10-RXN; also called bacterial leucyl aminopeptidase; not balanced as written (MI:C:2/H:4/N:1/O:2/R:1)
unnamed reaction (rxn41417): H2O + Peptide-with-N-terminal-Leucine <=> L-Leucine + N-Terminal amino acid. EC 3.4.11.10; MetaCyc 3.4.11.10-RXN
unnamed reaction (rxn45043): H2O + Protein-With-N-Terminal-L-Amino-Acid <=> N-Terminal amino acid + Amino-Acids-20. EC 3.4.11.13, 3.4.11.22; MetaCyc 3.4.11.13-RXN
unnamed reaction (rxn40607): H2O + Peptide-with-N-terminal-Alanine <=> L-Alanine + N-Terminal amino acid. EC 3.4.11.14, 3.4.11.2; MetaCyc 3.4.11.2-RXN
unnamed reaction (rxn48488): H2O + Peptide-with-N-terminal-Lysine <=> L-Lysine + N-Terminal amino acid. EC 3.4.11.15; MetaCyc RXN-18719
unnamed reaction (rxn45373): H2O + Protein-With-N-Terminal-X-Trp <=> Amino-Acids-20 + Protein-With-N-Terminal-Tryptophans. EC 3.4.11.16; MetaCyc 3.4.11.16-RXN
tryptophan aminopeptidase (rxn18030): H2O + Protein-With-N-Terminal-Tryptophans <=> L-Tryptophan + H+ + Peptides. EC 3.4.11.17; MetaCyc 3.4.11.17-RXN; also called L-tryptophan aminopeptidase; tryptophanyl aminopeptidase; not balanced as written (MI:C:-2/H:-3/N:-1/O:-1/R:-1)
unnamed reaction (rxn46563): H2O + Protein-With-N-Terminal-Tryptophans <=> L-Tryptophan + N-Terminal amino acid. EC 3.4.11.17; MetaCyc 3.4.11.17-RXN
peptidase M (rxn18031): H2O + Protein-With-N-Terminal-Met <=> L-Methionine + H+ + Peptides. EC 3.4.11.18; MetaCyc 3.4.11.18-RXN; also called L-methionine aminopeptidase; MAP; methionine aminopeptidase; methionyl aminopeptidase; not balanced as written (MI:C:-2/H:-3/N:-1/O:-1/R:-1)
unnamed reaction (rxn40848): H2O + L-methionyl-L-valyl-Protein <=> L-Methionine + N-terminal-L-valine. EC 3.4.11.18; MetaCyc RXN-17878
D-stereospecific aminopeptidase (rxn18032): H2O + Protein-With-N-Terminal-D-AminoAcids <=> H+ + D-Amino-Acids + Peptides. EC 3.4.11.19; MetaCyc 3.4.11.19-RXN; also called D-aminopeptidase; not balanced as written (MI:C:-2/H:-3/N:-1/O:-1/R:-1)
unnamed reaction (rxn44472): H2O + Protein-With-N-Terminal-D-AminoAcids <=> N-Terminal amino acid + D-Amino-Acids. EC 3.4.11.19; MetaCyc 3.4.11.19-RXN
unnamed reaction (rxn45290): H2O + Aminopeptidase-Ey-Substrates <=> N-Terminal amino acid + Amino-Acids-20. EC 3.4.11.20; MetaCyc 3.4.11.20-RXN
unnamed reaction (rxn42527): H2O + Peptide-with-N-terminal-Aspartate <=> L-Aspartate + N-Terminal amino acid. EC 3.4.11.21; MetaCyc 3.4.11.21-RXN
unnamed reaction (rxn42870): H2O + PepB-Aminopeptidase-Substrates <=> N-Terminal amino acid + Amino-Acids-20. EC 3.4.11.23; MetaCyc RXN0-5204
Mername-AA022 peptidase (rxn18034): (nothing) <=> Alpha-Amino-Acids. EC 3.4.11.24; MetaCyc 3.4.11.24-RXN; also called S. griseus AP; SGAP; Streptomyces griseus aminopeptidase; aminopeptidase (Streptomyces griseus); not balanced as written (MI:C:2/H:4/N:1/O:2/R:1)
unnamed reaction (rxn42290): H2O + Aminopeptidase-S-Substrates <=> N-Terminal amino acid + Amino-Acids-20. EC 3.4.11.24; MetaCyc 3.4.11.24-RXN
beta-peptidyl aminopeptidase (rxn22777): H2O + beta-homovaline-beta-homoalanine-beta-homoleucine <=> L-beta-Leucine + beta-homoalanine-beta-homoleucine. EC 3.4.11.25; dG'0 -1.2 +/- 0.5 kcal/mol (eQuilibrator); MetaCyc RXN-12323; also called BapA (ambiguous)
Icp55 (rxn22942): L-Cysteine-Desulfurases-with-Prosequence <=> L-Cysteine-Desulfurases + Peptides. EC 3.4.11.26; MetaCyc RXN-12488; also called intermediate cleaving peptidase 55; intermediate cleaving peptidase 55 kDa; not balanced as written (CPDFORMERROR)
Icp55 (rxn22943): L-Cysteine-Desulfurases-with-Prosequence <=> L-Cysteine-Desulfurases + Peptides. EC 3.4.11.26; MetaCyc RXN-12488; also called intermediate cleaving peptidase 55; intermediate cleaving peptidase 55 kDa; not balanced as written (CPDFORMERROR); obsolete duplicate of rxn22942, rxn22944
Icp55 (rxn22944): L-Cysteine-Desulfurases-with-Prosequence <=> L-Cysteine-Desulfurases + Peptides. EC 3.4.11.26; MetaCyc RXN-12488; also called intermediate cleaving peptidase 55; intermediate cleaving peptidase 55 kDa; not balanced as written (CPDFORMERROR); obsolete duplicate of rxn22942, rxn22943
unnamed reaction (rxn48539): H2O + MPP-processed-mitochonrial-proteins <=> Processed-Mitochondrial-Proteins + Peptides-holder. EC 3.4.11.26; MetaCyc RXN-12488; not balanced as written (CPDFORMERROR)